Class: protein

Ligands:
- MMV689258 (pIC50 8.3; plasmodium falciparum; PMID 31534021)
- MMV693183 (pIC50 8.6; plasmodium falciparum nf54; SYBR Green incorporation (72h assay))
- MMV693183 (pIC50 8.1; plasmodium falciparum nf54)
- MMV693183 (pIC50 8.6; plasmodium falciparum; SYBR Green assay; PMID 35444200)

Target: Plasmodium falciparum acetyl-CoA synthetase
Family: Other antimalarial targets